MTTP, microsomal triglyceride transfer protein (Macaca mulatta)

Lipid-related gene in the LIPID MAPS Proteome Database (LMP014385). Gene ID 708832.

Alternate names: microsomal triglyceride transfer protein;
Map Location: chromosome:5